Organism: Clostridioides difficile (strain 630) (Peptoclostridium difficile)

Sub-pathway: dimethylallyl diphosphate from (2E)-4-hydroxy-3-methylbutenyl diphosphate
Step 1 of 1: 4-hydroxy-3-methylbut-2-enyl diphosphate reductase, gene ispH (CD630_18180), UniProt Q187C6, EC 1.17.7.4
  isopentenyl diphosphate + 2 oxidized [2Fe-2S]-[ferredoxin] + H2O = (2E)-4-hydroxy-3-methylbut-2-enyl diphosphate + 2 reduced [2Fe-2S]-[ferredoxin] + 2 H(+) [RHEA:24488]
  dimethylallyl diphosphate + 2 oxidized [2Fe-2S]-[ferredoxin] + H2O = (2E)-4-hydroxy-3-methylbut-2-enyl diphosphate + 2 reduced [2Fe-2S]-[ferredoxin] + 2 H(+) [RHEA:24825]
  Cofactors: [4Fe-4S] cluster
  Function: Catalyzes the conversion of 1-hydroxy-2-methyl-2-(E)-butenyl 4-diphosphate (HMBPP) into a mixture of isopentenyl diphosphate (IPP) and dimethylallyl diphosphate (DMAPP). Acts in the terminal step of the DOXP/MEP pathway for isoprenoid precursor biosynthesis.
  Evidence for the pathway: by sequence model

Pathway: dimethylallyl diphosphate biosynthesis (isoprenoid biosynthesis) in Clostridioides difficile (strain 630) (Peptoclostridium difficile).
